methyl arachidonylfluorophosphonate
Homo sapiens, Comparative Toxicogenomics Database, MeSH C104810

Methyl arachidonylfluorophosphonate analog results in decreased activity of protein:
- DAGLA (PMID 16466961)

Methyl arachidonylfluorophosphonate results in decreased activity of protein:
- DAGLA (PMID 16466961)

Interactions in context:
- methyl arachidonylfluorophosphonate inhibits the reaction [Tetrachlorodibenzodioxin results in increased expression of CSF1 mRNA] (PMID 19147701)
- methyl arachidonylfluorophosphonate inhibits the reaction [Tetrachlorodibenzodioxin results in increased expression of CXCL8 mRNA] (PMID 18938131)
- methyl arachidonylfluorophosphonate inhibits the reaction [Tetrachlorodibenzodioxin results in increased expression of CYP19A1 mRNA] (PMID 19147701)
- methyl arachidonylfluorophosphonate inhibits the reaction [Tetrachlorodibenzodioxin results in increased expression of MMP2 mRNA] (PMID 19147701)
- methyl arachidonylfluorophosphonate inhibits the reaction [Tetrachlorodibenzodioxin results in increased expression of PLA2G4A mRNA] (PMID 18938131)
- methyl arachidonylfluorophosphonate inhibits the reaction [Tetrachlorodibenzodioxin results in increased expression of PTGS2 mRNA] (PMID 18388244, 18938131, 19147701)
- methyl arachidonylfluorophosphonate inhibits the reaction [Tetrachlorodibenzodioxin results in increased expression of SERPINB2 mRNA] (PMID 18388244)
- methyl arachidonylfluorophosphonate promotes the reaction [anandamide binds to and results in increased activity of TRPV1 protein] (PMID 11278420)
- methyl arachidonylfluorophosphonate inhibits the reaction [Tetrachlorodibenzodioxin results in increased expression of VEGFA mRNA] (PMID 18388244, 18938131)
- methyl arachidonylfluorophosphonate inhibits the reaction [Indomethacin results in increased activity of XDH protein] (PMID 19470405)

Effects on cell and tissue processes:
- [methyl arachidonylfluorophosphonate co-treated with Orlistat] results in decreased cannabinoid biosynthetic process, in Kidney Tubules, Proximal, Cell Line (PMID 29410032)
- [methyl arachidonylfluorophosphonate co-treated with Orlistat] results in increased positive regulation of ATP biosynthetic process, in Kidney Tubules, Proximal, Cell Line (PMID 29410032)
- [methyl arachidonylfluorophosphonate co-treated with Orlistat] results in increased positive regulation of mitochondrial membrane potential, in Kidney Tubules, Proximal, Cell Line (PMID 29410032)
